Disease: Congenital glucose-galactose malabsorption
KEGG disease H01261
Category: Inherited metabolic disorder

Glucose-galactose malabsorption (GGM) is an autosomal recessive disorder that is due to mutations in the gene coding for the sodium-glucose cotransporter (SGLT1/SLC5A1). GGM is characterized by neonatal onset of watery and acidic diarrhea, which becomes fatal within a few weeks unless glucose and galactose containing nutrients are removed from the diet.

## Genes
SLC5A1 (solute carrier family 5 member 1)

## Pathways
Mineral absorption (hsa04978)
Bile secretion (hsa04976)
Carbohydrate digestion and absorption (hsa04973)

## Classification
Human diseases in ICD-11 classification > 05 Endocrine, nutritional or metabolic diseases > Metabolic disorders > Disorders of metabolite absorption or transport > 5C61  Disorders of carbohydrate absorption or transport

## Cross-references
ICD-11: 5C61.Y
MeSH: C562602
OMIM: 606824

## References
Lam JT et al. Missense mutations in SGLT1 cause glucose-galactose malabsorption by trafficking defects. Biochim Biophys Acta 1453:297-303 (1999) doi:10.1016/S0925-4439(98)00109-4
Kasahara M et al. A missense mutation in the Na(+)/glucose cotransporter gene SGLT1 in a patient with congenital glucose-galactose malabsorption: normal trafficking but inactivation of the mutant protein. Biochim Biophys Acta 1536:141-7 (2001) doi:10.1016/S0925-4439(01)00043-6
